RHEA:54372: pristinol synthase

Enzyme classification: EC 4.2.3.182, pristinol synthase
Equation: (2E,6E)-farnesyl diphosphate + H2O = (+)-(2S,3R,9R)-pristinol + diphosphate
Left side:
- (2E,6E)-farnesyl diphosphate [2-trans,6-trans-farnesyl diphosphate(3−)]: CHEBI:175763; formula C15H25O7P2, charge -3; SMILES CC(C)=CCC/C(C)=C/CC/C(C)=C/COP(=O)([O-])OP(=O)([O-])[O-]
- H2O [water]: CHEBI:15377; formula H2O, charge 0; SMILES O
Right side:
- (+)-(2S,3R,9R)-pristinol: CHEBI:138165; formula C15H26O, charge 0; SMILES C/C1=C2\CC[C@@H](C)[C@@H]2CC(C)(C)C[C@@H](O)C1
- diphosphate [diphosphate(3−)]: CHEBI:33019; formula HO7P2, charge -3; SMILES O=P([O-])([O-])OP(=O)([O-])O
Reaction SMILES (left to right): CC(C)=CCC/C(C)=C/CC/C(C)=C/COP(=O)([O-])OP(=O)([O-])[O-].[H]O[H]>>[H][C@@]12CC(C)(C)C[C@@H](O)C/C(C)=C\1CC[C@H]2C.O=P([O-])([O-])OP(=O)([O-])O
Status: approved, chemically balanced.
Cross-references: MetaCyc RXN-18887; KEGG R11847

Enzymes curated in Swiss-Prot (2 proteins, 2 organisms):
- Streptomyces pristinaespiralis (strain ATCC 25486 / DSM 40338 / CBS 914.69 / JCM 4507 / KCC S-0507 / NBRC 13074 / NRRL 2958 / 5647): SSDG_01120, Pristinol synthase (B5H7H3; experimental; PMID:27403888)
- Trichoderma atroviride (Hypocrea atroviridis): tatc6, Terpene cyclase 6 (A0A5S9I252; physiological direction left-to-right; experimental; PMID:31418991)

Literature: PMID:31418991, PMID:27403888
